Pathway: D-alanine degradation
Organism: Xylella fastidiosa (strain M23)

Class: Amino-acid degradation

Sub-pathway: NH(3) and pyruvate from D-alanine
Step 1 of 1: D-amino acid dehydrogenase, gene dadA (XfasM23_1924), UniProt B2I8Y3, EC 1.4.99.-
  a D-alpha-amino acid + A + H2O = a 2-oxocarboxylate + AH2 + NH4(+) [RHEA:18125]
  Cofactors: FAD
  Function: Oxidative deamination of D-amino acids.
